Reaction: Albuterol <-> Albuterol (SABIO-RK)

Homo sapiens: enzyme, SLC22A1 (O15245). Source: Amino acids in transmembrane helix 1 confer major functional differences between human and mouse orthologs of the polyspecific membrane transporter OCT1 (PMID 35469921).
  Albuterol => Albuterol
Mus musculus: enzyme, Slc22a1 (O08966). Source: Amino acids in transmembrane helix 1 confer major functional differences between human and mouse orthologs of the polyspecific membrane transporter OCT1 (PMID 35469921).
  Albuterol => Albuterol